Text mining of the figure suggests these Homo sapiens genes: PPARG, PIK3CB, PPARD, PRKD3, PRKCA, PIK3R6, PRKCI, PIK3CA, AKT2, PRKCH, PRKCZ, PPARA, PRKAG3, PRKCQ, PRKAB2, PRKAG1, PIK3R4, PIK3R3, PRKCG, AKT1, PIK3CG, PRKAG2, PRKCB, PIK3CD, PIK3R5, PRKAA1, AKT3, PRKCE, NPY, PRKAB1, NMUR1, PRKCD, PRKAA2

Caption: Crosstalks between ghrelin and insulin signaling. A: In the CNS, the interaction between GHS-R1a and ghrelin leads to the activation of PKC and PKA and ultimately to the opening of calcium channels. In the ARC, AG’s orexigenic effects are solely mediated through PKA activation and the intracellular entry of Ca2+; which in turn, generate a depolarization/activation of NPY neurons. GHS-R1a activation also triggers AMPK phosphorylation. Also, the activation insulin signaling pathway leads to a phosphorylation cascade that involves PI3K, Akt/PKB and mTORC1. mTORC1 has been shown to reduce food intake by inhibiting NPY expression in ARC neurons. This suggests the existence of a crosstalk between these two signaling pathways, considering that AMPK inhibits mTORC1 activation while ghrelin also reduces the anorexigenic effects of insulin-mTORC1. GHS-R1a could also mediate mTORC1 activation through an AMPK-independent mechanism. Moreover, GHS-R1a has been shown to dimerize with some GPCRs such as Gpr83, DRD1/2 and MC3R; B: In the periphery, the adipogenic effects of ghrelin have been shown to synergize with insulin signaling. In contrast to its central effects, the interaction between GHS-R1a and AG leads to decreases in AMPK activity in the periphery. GHS-R1a also activates Akt, PKB, mTORC1 and ultimately PPAR-γ to stimulate insulin-induced adipogenesis. CNS: Central nervous system; PKC: Protein kinase C; PKA: Protein kinase A; ARC: Arcuate nucleus; GHS-R1a: Growth hormone secretagogue receptor 1a; NPY: Neuropeptide Y; AG: Acylated ghrelin; AMPK: AMP-activated protein kinase; mTORC1: Mechanistic target of rapamycin complex 1; MC3R: Melanocortin receptor 3; DRD1/2: Dopamine receptor subtypes 1 and 2; Gpr83: G protein-coupled receptor 83; GPCR: G protein-coupled receptors; PPAR-γ: Peroxisome proliferator-activated receptor γ; IR: Insulin receptor.
Paper: Interrelationships between ghrelin, insulin and glucose homeostasis: Physiological relevance. François Chabot, et al. World J Diabetes. 2014 Jun 15;5(3):328-341. PMC4058737, Figure 1
Pathway figure: Crosstalks between ghrelin and insulin signaling
